Organism: Saccharomyces cerevisiae S288C
EC: 2.4.1.-, 2.4.1.173
Location: Cytoplasm. Membrane; Peripheral membrane protein
General function: Involved in transferase activity, transferring hexosyl groups
Specific function: May be involved in decane metabolism and autophagy. Involved in the biosynthesis of sterol glucoside

Reactions:
Uridine diphosphate glucose + ergosterol => Uridine 5'-diphosphate + ergosteryl 3-beta-D-glucoside + hydron

Metabolites:
Uridine diphosphate glucose; Uridine 5'-diphosphate; UDP-D-glucose; ergosterol; ergosteryl 3-beta-D-glucoside; hydron

Gene Ontology:
Function: catalytic activity; transferase activity; transferase activity, transferring glycosyl groups; transferase activity, transferring hexosyl groups
Process: carbohydrate metabolic process; lipid metabolic process; cellular lipid metabolic process; lipid modification; lipid glycosylation; metabolic process; primary metabolic process

References:
PMID 9169871, PMID 10224056, PMID 14536056, PMID 14562095, PMID 14562106, PMID 18407956

Protein: Sterol 3-beta-glucosyltransferase (ATG26, YLR189C, UniProt Q06321); also called Autophagy-related protein 26, UDP-glycosyltransferase 51